Pathway figure: Schematic illustrations of identified pathways in hepatitis C virus-induced liver carcinogenesis
Paper: Hepatocellular carcinoma occurrence in DAA-treated hepatitis C virus patients: Correlated or incidental? A brief review. Eleni Gigi, et al. World J Hepatol. 2018 Sep 27;10(9):595-602. PMC6177564, Figure 2
Candidate Homo sapiens genes, from OCR of the figure and alias matching: CTNNB1, NDUFA13, LZTR1

Caption: Schematic illustrations of identified pathways in hepatitis C virus-induced liver carcinogenesis. Viral DNA components promote host cell apoptosis deregulation, while certain viral proteins trigger proliferation signaling in the hepatic cell: Core and NS5A through the β-catenin pathway and NS5B by triggering tumor suppressor protein (pRb) degradation. Core, E1, E2, NS1 and NS2 proteins induce apoptosis, forcing a regeneration process, thereby promoting fibrosis. Oxidative stress due to inflammation also facilitates host cell genome instability and fibrosis. Inflammation activates hepatic stellate cells (HSCs) that in response secrete cytokines and chemokines, further promoting the inflammation, damage and regeneration cycle. HSCs also play a crucial role in fibrosis progression, as under chronic activation they switch their phenotype to matrix-secreting fibroblasts. Additionally, hepatitis C virus genotype 3 (as well as genotypes 1 and 2) induces steatosis, which further extends the oxidative stress, leading to earlier fibrosis. HCC: Hepatocellular carcinoma; HSCs: Hepatic stellate cells; HCV: Hepatitis C virus.
